Published model mus_musculus: Pyruvate metabolism
Organism: an organism that the file does not name
15 reactions.
The model file names no subsystems; reactions are grouped by the subsystem or pathway that their identifiers have in BiGG, VMH, KEGG or MetaCyc, so a group may be only a fragment of its pathway.

1. (S)-Malate:NADP+ oxidoreductase(oxaloacetate-decarboxylating)
   (S)-Malate → NADH + CO2 + Pyruvate  (cytosol)

2. (S)-Malate:NADP+ oxidoreductase(oxaloacetate-decarboxylating)
   NAD+_mt [mitochondria] + (S)-Malate_mt [cytosol] → NADH_mt [cytosol] + CO2_mt [cytosol] + Pyruvate_mt [cytosol]

3. (R)-Lactate:NAD+ oxidoreductase
   NAD+_mt [mitochondria] + (R)-Lactate_mt [mitochondria] ⇌ NADH_mt [cytosol] + Pyruvate_mt [cytosol] + H+_mt [cytosol]

4. (S)-Malate:NADP+ oxidoreductase(oxaloacetate-decarboxylating)
   (S)-Malate → NADPH + CO2 + Pyruvate  (cytosol)

5. (S)-Malate:NADP+ oxidoreductase(oxaloacetate-decarboxylating)
   NADP+_mt [mitochondria] + (S)-Malate_mt [cytosol] → NADPH_mt [mitochondria] + CO2_mt [cytosol] + Pyruvate_mt [cytosol]

6. Acetate:CoA ligase (AMP-forming)
   ATP_mt + Acetate_mt → Pyrophosphate_mt + Acetyl adenylate_mt  (mitochondria)

7. Acetyl adenylate:CoA ligase (AMP-forming)
   CoA_mt + Acetyl adenylate_mt → AMP_mt + Acetyl-CoA_mt  (mitochondria)

8. Acetyl phosphate phosphohydrolase
   H2O + Acetyl phosphate → Acetate  (cytosol)

9. Acetate:CoA ligase (AMP-forming)
   ATP + Acetate → Pyrophosphate + Acetyl adenylate  (cytosol)

10. Acetyl adenylate:CoA ligase (AMP-forming)
   Acetyl adenylate → AMP + Acetyl-CoA  (cytosol)

11. Acetyl-CoA hydrolase
   H2O + Acetyl-CoA → Acetate  (cytosol)

12. S-(2-Hydroxyacyl)glutathione hydrolase
   H2O + (R)-S-Lactoylglutathione → Glutathione + (R)-Lactate  (cytosol)

13. (R)-S-Lactoylglutathione methylglyoxal-lyase (isomerizing)
   (R)-S-Lactoylglutathione ⇌ Glutathione + Methylglyoxal  (cytosol)

14. (R)-Lactaldehyde:NAD+ oxidoreductase
   (R)-Lactaldehyde ⇌ NADH + H+ + Methylglyoxal  (cytosol)

15. NTP:pyruvate O2-phosphotransferase
   Phosphoenolpyruvate + NDP → Pyruvate + Nucleoside triphosphate  (cytosol)